CT52923
organism not stated, Comparative Toxicogenomics Database, MeSH C461979

Interactions in context:
- CT52923 binds to and results in decreased activity of KIT protein (PMID 15994924)
- CT52923 inhibits the reaction [PDGFB protein results in increased activity of PDGFRB protein] (PMID 17268099)
- CT52923 binds to and results in decreased activity of PDGFRA protein (PMID 15994924)
- CT52923 binds to and results in decreased activity of PDGFRB protein (PMID 15994924)
